Organism: Homo sapiens

Regulation collected from pathway and interaction resources:
AR (Androgen receptor) regulates transcription of [this gene product] [HTRIdb; PMID 20610535]
FOXP3 (Forkhead box protein P3) regulates transcription of [this gene product] [HTRIdb; PMID 20554955]
STAT6 (Signal transducer and activator of transcription 6) regulates transcription of [this gene product] [PAZAR; PMID 21828071]

Intercellular roles and location: intracellular, plasma membrane

Target: UBL3
Identifier: O95164
Protein name: Ubiquitin-like protein 3